Candidate Homo sapiens genes, from OCR of the figure and alias matching: EMP1, RBM14, PURG, S100A6

Caption: Synthesis of purines, pantothenate, and thiamine. PurF is the first gene in the purine biosynthetic pathway whose end products are adenosine and guanosine. AIR is an intermediate in the synthesis of purine and thiamine. The APB pathway for synthesizing AIR feeds into the purine pathway at the formation of PRA. The APB pathway requires an active oxidative pentose phosphate pathway (gnd and zwf gene products), the PurD, PurG, and PurI proteins, and the panE gene product. The panE gene was previously called the apbA gene. A mutation in this gene blocks the APB pathway and thereby blocks the synthesis of AIR and the synthesis of thiamine. Also, addition of pantothenate stimulates the APB pathway in an unknown manner (question mark). Since growth stimulation by pantothenate requires an active pur pathway between PRA and AIR (data not shown), the pantothenate may feed into the purine pathway at the PRA step, although there may be other explanations. HMP-PP, 4-amino-5-hydroxymethyl-2-methylpyrimidine pyrophosphate; THZ-P, thiazole monophosphate; TMP, thiamine monophosphate.
Paper: 1-Methylguanosine-Deficient tRNA of Salmonella enterica Serovar Typhimurium Affects Thiamine Metabolism. Glenn R. Björk, et al. J Bacteriol. 2003 Feb;185(3):750-759. PMC142801, F1
Pathway figure: Synthesis of purines, pantothenate, and thiamine
